Organism: Homo sapiens
Source: UniProt keyword, keyword

Members (29):
- ABHD11, BAZ1B, BCL7B, BUD23, CLDN3, CLDN4, CLIP2, DNAJC30, EIF4H, ELN, FKBP6, GALNT17, GTF2I, GTF2IRD1, GTF2IRD2, GTF2IRD2B, LAT2, LIMK1, METTL27, MLXIPL, NSUN5, NSUN5P1, NSUN5P2, RCC1L, RFC2, SPDYE1, STX1A, TBL2, VPS37D

Category: Williams-Beuren syndrome